Protein: Rara (retinoic acid receptor, alpha)
Species: Mus musculus
Database: PhosphoSitePlus regulatory sites
Protein type: DNA-binding; Nuclear receptor; Oncoprotein; Transcription factor
UniProt: P11416

Modified sites with a known effect (4):
- S77 phosphorylation: EIVPSPPsPPPLPRI | function: activity, induced | process: transcription, altered | PMID 9230306
- K109 methylation: VSACEGCkGFFRRSI | domain zf-C4 | function: activity, induced; molecular association, regulation | process: transcription, induced | protein binding: RXRA (induced); PCAF (induced); RIP140 (induced) | PMID 18781795
- K347 trimethylation: QDLEQPDkVDMLQEP | domain Hormone_recep | function: molecular association, regulation | process: transcription, induced | protein binding: RXRB (induced); N-CoR1 (induced); RIP140 (induced); PCAF (induced) | PMID 17205979
- S369 phosphorylation: YVRKRRPsRPHMFPK | domain Hormone_recep | function: activity, induced; protein degradation | note: Mutation of S369 to alanine slightly decreased both DNA binding and the ability of PKA to enhance RA-induced transcriptional activation through RAR-alpha. | PMID 19029980; 7476969
